# (GlcNAc)3 (Man)2 (Xyl)1
KEGG glycan G10345

[Properties]
- Mass: 1084
- Composition: (GlcNAc)3 (Man)2 (Xyl)1

[Cross-references]
- CCSD
- GlyTouCan: G86156UJ
- JCGGDB: JCGG-STR015295
